NAD(+) biosynthesis in Bordetella parapertussis (strain 12822 / ATCC BAA-587 / NCTC 13253)

Class: Cofactor biosynthesis

Sub-pathway: iminoaspartate from L-aspartate (dehydrogenase route)
Step 1 of 1: L-aspartate dehydrogenase 1, gene nadX1 (BPP0257), UniProt Q7W1T9, EC 1.4.1.21
  L-aspartate + NADP(+) + H2O = oxaloacetate + NH4(+) + NADPH + H(+) [RHEA:11784]
  L-aspartate + NAD(+) + H2O = oxaloacetate + NH4(+) + NADH + H(+) [RHEA:11788]
  Evidence for the pathway: by sequence model
Step 1 of 1: L-aspartate dehydrogenase 2, gene nadX2 (BPP2295), UniProt Q7W850, EC 1.4.1.21
  L-aspartate + NADP(+) + H2O = oxaloacetate + NH4(+) + NADPH + H(+) [RHEA:11784]
  L-aspartate + NAD(+) + H2O = oxaloacetate + NH4(+) + NADH + H(+) [RHEA:11788]
  Evidence for the pathway: by sequence model

Sub-pathway: nicotinate D-ribonucleotide from nicotinate
Step 1 of 1: Nicotinate phosphoribosyltransferase, gene pncB (BPP3329), UniProt Q7W5G3, EC 6.3.4.21
  5-phospho-alpha-D-ribose 1-diphosphate + nicotinate + ATP + H2O = nicotinate beta-D-ribonucleotide + ADP + phosphate + diphosphate [RHEA:36163]
  Evidence for the pathway: by sequence model

Sub-pathway: deamido-NAD(+) from nicotinate D-ribonucleotide
Step 1 of 1: Probable nicotinate-nucleotide adenylyltransferase, gene nadD (BPP2419), UniProt Q7W7U1, EC 2.7.7.18
  nicotinate beta-D-ribonucleotide + ATP + H(+) = deamido-NAD(+) + diphosphate [RHEA:22860]
  Function: Catalyzes the reversible adenylation of nicotinate mononucleotide (NaMN) to nicotinic acid adenine dinucleotide (NaAD).
  Evidence for the pathway: by sequence model
